# C1z-C1z:C1a+*-*+C5a:C1z+C2y+N1x-C1z+C2y+N1x
KEGG reaction class RC02890 (atom-type changes at the reaction centre, the different atoms and the matched atoms)

## Substrate-product pairs
Precorrin 6X / Precorrin 5

## Reactions
Precorrin 6X + Acetate + S-Adenosyl-L-homocysteine <=> Precorrin 5 + S-Adenosyl-L-methionine + H2O (R05219)

## Pathways
Porphyrin metabolism (rn00860)
Metabolic pathways (rn01100)
Biosynthesis of cofactors (rn01240)

## Orthologs
precorrin-6A synthase [EC:2.1.1.152] (K02228)
